Reaction: NADH + (S)-2-amino-6-oxohexanoate + H(+) + L-glutamate = L-saccharopine + NAD(+) + H2O
Mass and charge balanced.
Compounds:
- NADH (MNXM10; chebi:57945), C21H27N7O14P2, charge -2, SMILES NC(=O)C1=CN([C@@H]2O[C@H](COP(=O)([O-])OP(=O)([O-])OC[C@H]3O[C@@H](N4C=NC5=C4N=CN=C5N)[C@H](O)[C@@H]3O)[C@@H](O)[C@H]2O)C=CC1
- (S)-2-amino-6-oxohexanoate (MNXM1364547; chebi:58321), C6H11NO3, charge 0, SMILES [NH3+][C@@H](CCCC=O)C(=O)[O-]
- H(+) (MNXM1; mnx:PROTON), H, charge 1, SMILES [H+]
- L-glutamate (MNXM741173; chebi:29985), C5H8NO4, charge -1, SMILES [NH3+][C@@H](CCC(=O)[O-])C(=O)[O-]
- L-saccharopine (MNXM735171; chebi:57951), C11H19N2O6, charge -1, SMILES [NH3+][C@@H](CCCC[NH2+][C@@H](CCC(=O)[O-])C(=O)[O-])C(=O)[O-]
- NAD(+) (MNXM8; chebi:57540), C21H26N7O14P2, charge -1, SMILES NC(=O)C1=CC=C[N+]([C@@H]2O[C@H](COP(=O)([O-])OP(=O)([O-])OC[C@H]3O[C@@H](N4C=NC5=C4N=CN=C5N)[C@H](O)[C@@H]3O)[C@@H](O)[C@H]2O)=C1
- H2O (WATER; mnx:WATER), H2O, charge 0, SMILES [H]O[H]

The same reaction in each source database:
- BiGG: L-Glutamate + H+ + Nicotinamide adenine dinucleotide - reduced + L 2 Aminoadipate 6 semialdehyde C6H11NO3 = H2O H2O + Nicotinamide adenine dinucleotide + L Saccharopine C11H19N2O6
- KEGG: N6-(L-1,3-Dicarboxypropyl)-L-lysine + NAD+ + H2O <=> L-Glutamate + L-2-Aminoadipate 6-semialdehyde + NADH + H+
- MetaCyc: L-saccharopine + H2O + NAD+ => L-glutamate + (S)-2-amino-6-oxohexanoate + NADH + H+
- Rhea: L-saccharopine + NAD(+) + H2O = (S)-2-amino-6-oxohexanoate + L-glutamate + NADH + H(+)
- SABIO-RK: NAD+ + H2O + N6-(L-1,3-Dicarboxypropyl)-L-lysine = NADH + H+ + L-Glutamate + L-2-Aminoadipate 6-semialdehyde
- ModelSEED: H2O + NAD + Saccharopine = NADH + L-Glutamate + H+ + 2-Aminoadipate 6-semialdehyde
- ModelSEED: H2O + NAD + Saccharopine = NADH + L-Glutamate + H+ + Allysine
- VMH: Water + Nicotinamide adenine dinucleotide + L-saccharopinate(1-) => h + Nicotinamide adenine dinucleotide - reduced + L-glutamate + L-allysine

Names: Aminoadipic semialdehyde synthase; N6-(L-1,3-Dicarboxypropyl)-L-lysine:NAD+ oxidoreductase; N6-(L-1,3-Dicarboxypropyl)-L-lysine:NAD+ oxidoreductase (L-glutamate-forming) Lysine degradation; N6-(L-1,3-dicarboxypropyl)-L-lysine:NAD+ oxidoreductase; N6-(L-1,3-dicarboxypropyl)-L-lysine:NAD+ oxidoreductase (L-glutamate-forming); N6-(L-1,3-Dicarboxypropyl)-L-lysine:NAD+ oxidoreductase; (L-glutamate-forming); 6-N-(L-1,3-dicarboxypropyl)-L-lysine:NAD+ oxidoreductase (L-glutamate-forming); N6-(L-1,3-Dicarboxypropyl)-L-lysine:NAD+ oxidoreductase (L-glutamate-forming); NAD+ oxidoreductase (L-2-aminoadipic-delta-semialdehyde and glutamate forming); R02313; aminoadipic semialdehyde synthase; dehydrogenase, saccharopine (nicotinamide adenine dinucleotide, glutamate-forming); saccharopin dehydrogenase; saccharopine dehydrogenase (NAD+, L-glutamate-forming); 1.5.1.9-RXN.m; saccharopine dehydrogenase (NAD(+), L-glutamate-forming)
EC numbers: 1.5.1.9 (saccharopine dehydrogenase (NAD(+), L-glutamate-forming))
Source identifiers: BiGG AASS_c, BiGG r0525, KEGG R02313, MetaCyc 1.5.1.9-RXN, Rhea 24520, SABIO-RK 2273, ModelSEED rxn01662, ModelSEED rxn17247, VMH SACCRPOR, VMH r0525
MetaNetX MNXR146786
